Relations of Homo sapiens DEFB124 in Comparative Toxicogenomics Database, through Pathway Commons
Pathway Commons computed the links between genes from records about chemicals. Many just mean that two genes share a chemical or a treatment in the cited papers.

DEFB124 is affected by Aflatoxin B2 alpha [PMID 30157460]; CGP 52608 [PMID 28238834]; S-(1,2-dichlorovinyl)-L-cysteine [PMID 35811015]; aflatoxin B1 [PMID 30157460]; benzo[a]pyrene [PMID 27901495, 30157460]; cadmium atom [PMID 35301059]; lipopolysaccharide [PMID 35811015].
DEFB124 is in a complex with RORA.